EC 3.4.23.16: HIV-1 retropepsin (BRENDA) (part 5 of 19)
Reaction: specific for a P1 residue that is hydrophobic, and P1' variable, but often Pro

Inhibitors (-) (continued):
- (3S,4aS,8aS)-N-tert-butyl-2-((2R,3S)-2-hydroxy-3-(3-hydroxy-2-methylbenzamido)-4-(4-phenylthiophen-2-yl)butyl)decahydroisoquinoline-3-carboxamide; Human immunodeficiency virus 1 [Bonini 2010]
- (3S,4aS,8aS)-N-tert-butyl-2-((2R,3S)-2-hydroxy-3-(3-hydroxy-2-methylbenzamido)-4-(thiophen-2-yl)butyl)decahydroisoquinoline-3-carboxamide; Human immunodeficiency virus 1 [Bonini 2010]
- (3S,4aS,8aS)-N-tert-butyl-2-[(2R,3S)-2-hydroxy-3-[(3-hydroxy-2-methylbenzoyl)amino]-4-(thiophen-2-yl)butyl]decahydroisoquinoline-3-carboxamide; Human immunodeficiency virus 1 [Bonini 2010]
- (3S,4S)-3-((benzyl[(2-bromo-4,5-dimethoxyphenyl)carbonyl]amino)methyl)-4-(([2-(2,4-dichlorophenyl)ethyl](4-phenylbutanoyl)amino)methyl)pyrrolidinium (IC50 is 0.0198 mM, binding structure analysis, modelling); Human immunodeficiency virus 1 [Specker 2006]
- (3S,4S)-3-((benzyl[(2-bromo-4,5-dimethoxyphenyl)carbonyl]amino)methyl)-4-(([2-(2,4-dichlorophenyl)ethyl][3-(1,3-dioxo-1,3-dihydro-2H-isoindol-2-yl)propanoyl]amino)methyl)pyrrolidinium (IC50 is 0.0221 mM, binding structure analysis, modelling); Human immunodeficiency virus 1 [Specker 2006]
- (4-[4-hydroxy-2-oxo-3-[(2-phenylethyl)sulfanyl]-2H-pyran-6-yl]phenoxy)acetic acid; Human immunodeficiency virus 1 [Deeb 2010]
- (4aR,7aS)-octahydrocyclopenta[b]pyran-4-yl [(2S,3R)-3-hydroxy-4-{[(4-methoxyphenyl)sulfonyl](2-methylpropyl)amino}-1-phenylbutan-2-yl]carbamate; Human immunodeficiency virus 1 [Ghosh 2011]
- (4aS,7aR)-hexahydro-2H-furo[3,4-b]pyran-4-yl [(2S,3R)-3-hydroxy-4-{[(4-methoxyphenyl)sulfonyl](2-methylpropyl)amino}-1-phenylbutan-2-yl]carbamate; Human immunodeficiency virus 1 [Ghosh 2011]
- (4R)-3-[(2S,3S)-2-hydroxy-3-[[(3-hydroxy-2-methylphenyl)carbonyl]amino]-4-phenylbutanoyl]-5,5-dimethyl-N-(2-methylbenzyl)-1,3-thiazolidine-4-carboxamide; Human immunodeficiency virus 1 [Gohda 2006]
- (4R)-4-([[(2S,3R)-4-[[(4-aminophenyl)sulfonyl](2-methylpropyl)amino]-3-hydroxy-1-phenylbutan-2-yl]carbamoyl]oxy)-L-prolinamide; Human immunodeficiency virus 1 [Gao 2011]
- (4R)-4-([[(2S,3R)-4-[[(4-aminophenyl)sulfonyl](2-methylpropyl)amino]-3-hydroxy-1-phenylbutan-2-yl]carbamoyl]oxy)-N-(2,5-dimethoxyphenyl)-L-prolinamide; Human immunodeficiency virus 1 [Gao 2011]
- (4R)-4-([[(2S,3R)-4-[[(4-aminophenyl)sulfonyl](2-methylpropyl)amino]-3-hydroxy-1-phenylbutan-2-yl]carbamoyl]oxy)-N-(2-methoxyphenyl)-L-prolinamide; Human immunodeficiency virus 1 [Gao 2011]
- (4R)-4-([[(2S,3R)-4-[[(4-aminophenyl)sulfonyl](2-methylpropyl)amino]-3-hydroxy-1-phenylbutan-2-yl]carbamoyl]oxy)-N-(3,4,5-trimethoxyphenyl)-L-prolinamide; Human immunodeficiency virus 1 [Gao 2011]
- (4R)-4-([[(2S,3R)-4-[[(4-aminophenyl)sulfonyl](2-methylpropyl)amino]-3-hydroxy-1-phenylbutan-2-yl]carbamoyl]oxy)-N-(3-methoxyphenyl)-L-prolinamide; Human immunodeficiency virus 1 [Gao 2011]
- (4R)-4-([[(2S,3R)-4-[[(4-aminophenyl)sulfonyl](2-methylpropyl)amino]-3-hydroxy-1-phenylbutan-2-yl]carbamoyl]oxy)-N-(4-methoxyphenyl)-L-prolinamide; Human immunodeficiency virus 1 [Gao 2011]
- (4R)-4-([[(2S,3R)-4-[[(4-aminophenyl)sulfonyl](2-methylpropyl)amino]-3-hydroxy-1-phenylbutan-2-yl]carbamoyl]oxy)-N-(4-methylphenyl)-L-prolinamide; Human immunodeficiency virus 1 [Gao 2011]
- (4R)-4-([[(2S,3R)-4-[[(4-aminophenyl)sulfonyl](2-methylpropyl)amino]-3-hydroxy-1-phenylbutan-2-yl]carbamoyl]oxy)-N-phenyl-L-prolinamide; Human immunodeficiency virus 1 [Gao 2011]
- (4R)-4-([[(2S,3R)-4-[[(4-aminophenyl)sulfonyl](2-methylpropyl)amino]-3-hydroxy-1-phenylbutan-2-yl]carbamoyl]oxy)-N-tert-butyl-L-prolinamide; Human immunodeficiency virus 1 [Gao 2011]
- (4R)-N-tert-butyl-3-[(2S,3S)-3-([(2,6-dimethylphenoxy)acetyl]amino)-2-hydroxy-4-phenylbutanoyl]-5,5-dimethyl-1,3-thiazolidine-4-carboxamide; Human immunodeficiency virus 1 [Gohda 2006]
- (4R,5S,6S,7S)-1,3-dibenzyl-5,6-dihydroxy-4,7-bis(phenoxymethyl)-1,3-diazepan-2-one; Human immunodeficiency virus 1 [Gohda 2006]
- (5R)-1,3-dioxepan-5-yl [(2S,3S)-4-[(4R)-5,5-dimethyl-4-[(2-methylbenzyl)carbamoyl]-1,3-thiazolidin-3-yl]-3-hydroxy-4-oxo-1-phenylbutan-2-yl]carbamate; Human immunodeficiency virus 1 [Ghosh 2010]
- (5R)-4-hydroxy-5-(hydroxymethyl)-3-(13-methyltetradecanoyl)furan-2(5H)-one; Human immunodeficiency virus 1 [Ramachary 2010]
- (5R)-4-hydroxy-5-(hydroxymethyl)-3-(14-methylhexadecanoyl)furan-2(5H)-one; Human immunodeficiency virus 1 [Ramachary 2010]
- (5R)-4-hydroxy-5-(hydroxymethyl)-3-pentadecanoylfuran-2(5H)-one; Human immunodeficiency virus 1 [Ramachary 2010]
- (5R)-4-hydroxy-5-(hydroxymethyl)-3-tetradecanoylfuran-2(5H)-one; Human immunodeficiency virus 1 [Ramachary 2010]
- (5S)-3-(2,4-difluorophenyl)-N-[(2S,3R)-3-hydroxy-4-[[(4-methoxyphenyl)sulfonyl](2-methylpropyl)amino]-1-phenylbutan-2-yl]-2-oxo-1,3-oxazolidine-5-carboxamide; Human immunodeficiency virus 1 [Ali 2010]
- (5S)-3-(2,4-difluorophenyl)-N-[(2S,3R)-3-hydroxy-4-[[[4-(hydroxymethyl)phenyl]sulfonyl](2-methylpropyl)amino]-1-phenylbutan-2-yl]-2-oxo-1,3-oxazolidine-5-carboxamide; Human immunodeficiency virus 1 [Ali 2010]
- (5S)-3-(3,4-difluorophenyl)-N-[(2S,3R)-3-hydroxy-4-[[[4-(hydroxymethyl)phenyl]sulfonyl](2-methylpropyl)amino]-1-phenylbutan-2-yl]-2-oxo-1,3-oxazolidine-5-carboxamide; Human immunodeficiency virus 1 [Ali 2010]
- (5S)-3-(3-acetylphenyl)-N-[(2S,3R)-3-hydroxy-4-[[(4-methoxyphenyl)sulfonyl](2-methylpropyl)amino]-1-phenylbutan-2-yl]-2-oxo-1,3-oxazolidine-5-carboxamide; Human immunodeficiency virus 1 [Nalam 2010]
- (5S)-3-(3-acetylphenyl)-N-[(2S,3R)-3-hydroxy-4-[[[4-(hydroxymethyl)phenyl]sulfonyl](2-methylpropyl)amino]-1-phenylbutan-2-yl]-2-oxo-1,3-oxazolidine-5-carboxamide; Human immunodeficiency virus 1 [Ali 2010]
- (5S)-3-(3-acetylphenyl)-N-[(2S,3R)-4-[(1,3-benzodioxol-5-ylsulfonyl)(2-methylpropyl)amino]-3-hydroxy-1-phenylbutan-2-yl]-2-oxo-1,3-oxazolidine-5-carboxamide; Human immunodeficiency virus 1 [Nalam 2010]
- (5S)-3-(3-acetylphenyl)-N-[(2S,3R)-4-[(1,3-benzothiazol-6-ylsulfonyl)(2-methylpropyl)amino]-3-hydroxy-1-phenylbutan-2-yl]-2-oxo-1,3-oxazolidine-5-carboxamide; Human immunodeficiency virus 1 [Ali 2010]
- (5S)-3-(3-aminophenyl)-N-[(1S,2R)-3-[(6-benzothiazolylsulfonyl)-(2-methylpropyl)amino]-2-hydroxy-1-(phenylmethyl)propyl]-2-oxooxazolidine-5-carboxamide; Human immunodeficiency virus 1 [Ali 2010]
- (5S)-3-(3-aminophenyl)-N-[(2S,3R)-3-hydroxy-4-[[(4-methoxyphenyl)sulfonyl](2-methylpropyl)amino]-1-phenylbutan-2-yl]-2-oxo-1,3-oxazolidine-5-carboxamide; Human immunodeficiency virus 1 [Ali 2010]
- (5S)-3-(3-aminophenyl)-N-[(2S,3R)-4-[(1,3-benzodioxol-5-ylsulfonyl)(2-methylpropyl)amino]-3-hydroxy-1-phenylbutan-2-yl]-2-oxo-1,3-oxazolidine-5-carboxamide; Human immunodeficiency virus 1 [Ali 2010]
- (5S)-3-(3-fluorophenyl)-N-[(2S,3R)-3-hydroxy-4-[[[4-(hydroxymethyl)phenyl]sulfonyl](2-methylpropyl)amino]-1-phenylbutan-2-yl]-2-oxo-1,3-oxazolidine-5-carboxamide; Human immunodeficiency virus 1 [Ali 2010]
- (5S)-3-(4-acetylphenyl)-N-[(2S,3R)-3-hydroxy-4-[[(4-methoxyphenyl)sulfonyl](2-methylpropyl)amino]-1-phenylbutan-2-yl]-2-oxo-1,3-oxazolidine-5-carboxamide; Human immunodeficiency virus 1 [Nalam 2010]
- (5S)-3-(4-acetylphenyl)-N-[(2S,3R)-3-hydroxy-4-[[[4-(hydroxymethyl)phenyl]sulfonyl](2-methylpropyl)amino]-1-phenylbutan-2-yl]-2-oxo-1,3-oxazolidine-5-carboxamide; Human immunodeficiency virus 1 [Ali 2010]
- (5S)-3-(4-acetylphenyl)-N-[(2S,3R)-4-[(1,3-benzothiazol-6-ylsulfonyl)(2-methylpropyl)amino]-3-hydroxy-1-phenylbutan-2-yl]-2-oxo-1,3-oxazolidine-5-carboxamide; Human immunodeficiency virus 1 [Ali 2010]
- (5S)-3-(4-fluorophenyl)-N-[(2S,3R)-3-hydroxy-4-[[(4-methoxyphenyl)sulfonyl](2-methylpropyl)amino]-1-phenylbutan-2-yl]-2-oxo-1,3-oxazolidine-5-carboxamide; Human immunodeficiency virus 1 [Ali 2010]
- (5S)-3-(4-fluorophenyl)-N-[(2S,3R)-3-hydroxy-4-[[[4-(hydroxymethyl)phenyl]sulfonyl](2-methylpropyl)amino]-1-phenylbutan-2-yl]-2-oxo-1,3-oxazolidine-5-carboxamide; Human immunodeficiency virus 1 [Ali 2010]
- (5S)-3-[3-(acetylamino)phenyl]-N-[(1S,2R)-3-[(6-benzothiazolylsulfonyl)(2-methylpropyl)amino]-2-hydroxy-1-(phenylmethyl)-propyl]-2-oxooxazolidine-5-carboxamide; Human immunodeficiency virus 1 [Ali 2010]
- (5S)-3-[3-(acetylamino)phenyl]-N-[(2S,3R)-3-hydroxy-4-[[(4-methoxyphenyl)sulfonyl](2-methylpropyl)amino]-1-phenylbutan-2-yl]-2-oxo-1,3-oxazolidine-5-carboxamide; Human immunodeficiency virus 1 [Ali 2010]
- (5S)-3-[3-(acetylamino)phenyl]-N-[(2S,3R)-4-[(1,3-benzodioxol-5-ylsulfonyl)(2-methylpropyl)amino]-3-hydroxy-1-phenylbutan-2-yl]-2-oxo-1,3-oxazolidine-5-carboxamide; Human immunodeficiency virus 1 [Ali 2010]
- (5S)-N-[(1R,2S)-1-benzyl-3-[(4S)-7-fluoro-4-methyl-1,1-dioxo-1,3,4,5-tetrahydro-2H-1lambda6,2-benzothiazepin-2-yl]-2-hydroxypropyl]-2-oxo-3-phenyl-1,3-oxazolidine-5-carboxamide; Human immunodeficiency virus 1 [Ganguly 2011]
- (5S)-N-[(1S,2R)-3-[(6-benzothiazolylsulfonyl)(2-methylpropyl)-amino]-2-hydroxy-1-((phenylmethyl)propyl)aminocarbonyl]-2-oxo-((3-oxazolidinyl)phenyl)carbamic acid methyl ester; Human immunodeficiency virus 1 [Ali 2010]
- (5S)-N-[(1S,2R)-3-[(6-benzothiazolylsulfonyl)(2-methylpropyl)-amino]-2-hydroxy-1-(phenylmethyl)propyl]-3-(3-nitrophenyl)-2-oxooxazolidine-5-carboxamide; Human immunodeficiency virus 1 [Ali 2010]
- (5S)-N-[(2S,3R)-3-hydroxy-4-[[(4-methoxyphenyl)sulfonyl](2-methylpropyl)amino]-1-phenylbutan-2-yl]-2-oxo-3-[2-(trifluoromethyl)phenyl]-1,3-oxazolidine-5-carboxamide; Human immunodeficiency virus 1 [Ali 2010]
- (5S)-N-[(2S,3R)-3-hydroxy-4-[[(4-methoxyphenyl)sulfonyl](2-methylpropyl)amino]-1-phenylbutan-2-yl]-2-oxo-3-[3-(trifluoromethoxy)phenyl]-1,3-oxazolidine-5-carboxamide; Human immunodeficiency virus 1 [Ali 2010]
- (5S)-N-[(2S,3R)-3-hydroxy-4-[[(4-methoxyphenyl)sulfonyl](2-methylpropyl)amino]-1-phenylbutan-2-yl]-2-oxo-3-[3-(trifluoromethyl)phenyl]-1,3-oxazolidine-5-carboxamide; Human immunodeficiency virus 1 [Nalam 2010]
- (5S)-N-[(2S,3R)-3-hydroxy-4-[[(4-methoxyphenyl)sulfonyl](2-methylpropyl)amino]-1-phenylbutan-2-yl]-3-(2-hydroxyphenyl)-2-oxo-1,3-oxazolidine-5-carboxamide; Human immunodeficiency virus 1 [Ali 2010]
- (5S)-N-[(2S,3R)-3-hydroxy-4-[[(4-methoxyphenyl)sulfonyl](2-methylpropyl)amino]-1-phenylbutan-2-yl]-3-(3-nitrophenyl)-2-oxo-1,3-oxazolidine-5-carboxamide; Human immunodeficiency virus 1 [Ali 2010]
- (5S)-N-[(2S,3R)-3-hydroxy-4-[[(4-methoxyphenyl)sulfonyl](2-methylpropyl)amino]-1-phenylbutan-2-yl]-3-[3-(methylsulfonyl)phenyl]-2-oxo-1,3-oxazolidine-5-carboxamide; Human immunodeficiency virus 1 [Ali 2010]
- (5S)-N-[(2S,3R)-3-hydroxy-4-[[[4-(hydroxymethyl)phenyl]sulfonyl](2-methylpropyl)amino]-1-phenylbutan-2-yl]-2-oxo-3-[2-(trifluoromethyl)phenyl]-1,3-oxazolidine-5-carboxamide; Human immunodeficiency virus 1 [Ali 2010]
- (5S)-N-[(2S,3R)-3-hydroxy-4-[[[4-(hydroxymethyl)phenyl]sulfonyl](2-methylpropyl)amino]-1-phenylbutan-2-yl]-2-oxo-3-[3-(trifluoromethoxy)phenyl]-1,3-oxazolidine-5-carboxamide; Human immunodeficiency virus 1 [Ali 2010]
- (5S)-N-[(2S,3R)-3-hydroxy-4-[[[4-(hydroxymethyl)phenyl]sulfonyl](2-methylpropyl)amino]-1-phenylbutan-2-yl]-2-oxo-3-[3-(trifluoromethyl)phenyl]-1,3-oxazolidine-5-carboxamide; Human immunodeficiency virus 1 [Ali 2010]
- (5S)-N-[(2S,3R)-3-hydroxy-4-[[[4-(hydroxymethyl)phenyl]sulfonyl](2-methylpropyl)amino]-1-phenylbutan-2-yl]-2-oxo-3-phenyl-1,3-oxazolidine-5-carboxamide; Human immunodeficiency virus 1 [Ali 2010]
- (5S)-N-[(2S,3R)-4-[(1,3-benzodioxol-5-ylsulfonyl)(2-methylpropyl)amino]-3-hydroxy-1-phenylbutan-2-yl]-2-oxo-3-[2-(trifluoromethyl)phenyl]-1,3-oxazolidine-5-carboxamide; Human immunodeficiency virus 1 [Ali 2010]
- (5S)-N-[(2S,3R)-4-[(1,3-benzodioxol-5-ylsulfonyl)(2-methylpropyl)amino]-3-hydroxy-1-phenylbutan-2-yl]-2-oxo-3-[3-(trifluoromethoxy)phenyl]-1,3-oxazolidine-5-carboxamide; Human immunodeficiency virus 1 [Ali 2010]
- (5S)-N-[(2S,3R)-4-[(1,3-benzodioxol-5-ylsulfonyl)(2-methylpropyl)amino]-3-hydroxy-1-phenylbutan-2-yl]-2-oxo-3-[3-(trifluoromethyl)phenyl]-1,3-oxazolidine-5-carboxamide; Human immunodeficiency virus 1 [Nalam 2010]
- (5S)-N-[(2S,3R)-4-[(1,3-benzodioxol-5-ylsulfonyl)(2-methylpropyl)amino]-3-hydroxy-1-phenylbutan-2-yl]-2-oxo-3-phenyl-1,3-oxazolidine-5-carboxamide; Human immunodeficiency virus 1 [Ali 2010]
- (5S)-N-[(2S,3R)-4-[(1,3-benzodioxol-5-ylsulfonyl)(2-methylpropyl)amino]-3-hydroxy-1-phenylbutan-2-yl]-3-(2,4-difluorophenyl)-2-oxo-1,3-oxazolidine-5-carboxamide; Human immunodeficiency virus 1 [Ali 2010]
- (5S)-N-[(2S,3R)-4-[(1,3-benzodioxol-5-ylsulfonyl)(2-methylpropyl)amino]-3-hydroxy-1-phenylbutan-2-yl]-3-(2-hydroxyphenyl)-2-oxo-1,3-oxazolidine-5-carboxamide; Human immunodeficiency virus 1 [Ali 2010]
- (5S)-N-[(2S,3R)-4-[(1,3-benzodioxol-5-ylsulfonyl)(2-methylpropyl)amino]-3-hydroxy-1-phenylbutan-2-yl]-3-(3-nitrophenyl)-2-oxo-1,3-oxazolidine-5-carboxamide; Human immunodeficiency virus 1 [Ali 2010]
- (5S)-N-[(2S,3R)-4-[(1,3-benzodioxol-5-ylsulfonyl)(2-methylpropyl)amino]-3-hydroxy-1-phenylbutan-2-yl]-3-(4-fluorophenyl)-2-oxo-1,3-oxazolidine-5-carboxamide; Human immunodeficiency virus 1 [Ali 2010]
- (5S)-N-[(2S,3R)-4-[(1,3-benzodioxol-5-ylsulfonyl)(2-methylpropyl)amino]-3-hydroxy-1-phenylbutan-2-yl]-3-[3-(methylsulfonyl)phenyl]-2-oxo-1,3-oxazolidine-5-carboxamide; Human immunodeficiency virus 1 [Ali 2010]
- (5S)-N-[(2S,3R)-4-[(1,3-benzothiazol-6-ylsulfonyl)(2-methylpropyl)amino]-3-hydroxy-1-phenylbutan-2-yl]-2-oxo-3-[2-(trifluoromethyl)phenyl]-1,3-oxazolidine-5-carboxamide; Human immunodeficiency virus 1 [Ali 2010]
- (5S)-N-[(2S,3R)-4-[(1,3-benzothiazol-6-ylsulfonyl)(2-methylpropyl)amino]-3-hydroxy-1-phenylbutan-2-yl]-2-oxo-3-[3-(trifluoromethoxy)phenyl]-1,3-oxazolidine-5-carboxamide; Human immunodeficiency virus 1 [Ali 2010]
- (5S)-N-[(2S,3R)-4-[(1,3-benzothiazol-6-ylsulfonyl)(2-methylpropyl)amino]-3-hydroxy-1-phenylbutan-2-yl]-2-oxo-3-[3-(trifluoromethyl)phenyl]-1,3-oxazolidine-5-carboxamide; Human immunodeficiency virus 1 [Ali 2010]
- (5S)-N-[(2S,3R)-4-[(1,3-benzothiazol-6-ylsulfonyl)(2-methylpropyl)amino]-3-hydroxy-1-phenylbutan-2-yl]-2-oxo-3-phenyl-1,3-oxazolidine-5-carboxamide; Human immunodeficiency virus 1 [Ali 2010]
- (5S)-N-[(2S,3R)-4-[(1,3-benzothiazol-6-ylsulfonyl)(2-methylpropyl)amino]-3-hydroxy-1-phenylbutan-2-yl]-3-(2,4-difluorophenyl)-2-oxo-1,3-oxazolidine-5-carboxamide; Human immunodeficiency virus 1 [Ali 2010]
- (5S)-N-[(2S,3R)-4-[(1,3-benzothiazol-6-ylsulfonyl)(2-methylpropyl)amino]-3-hydroxy-1-phenylbutan-2-yl]-3-(3,4-difluorophenyl)-2-oxo-1,3-oxazolidine-5-carboxamide; Human immunodeficiency virus 1 [Ali 2010]
- (5S)-N-[(2S,3R)-4-[(1,3-benzothiazol-6-ylsulfonyl)(2-methylpropyl)amino]-3-hydroxy-1-phenylbutan-2-yl]-3-(3-fluorophenyl)-2-oxo-1,3-oxazolidine-5-carboxamide; Human immunodeficiency virus 1 [Ali 2010]
- (5S)-N-[(2S,3R)-4-[(1,3-benzothiazol-6-ylsulfonyl)(2-methylpropyl)amino]-3-hydroxy-1-phenylbutan-2-yl]-3-(4-fluorophenyl)-2-oxo-1,3-oxazolidine-5-carboxamide; Human immunodeficiency virus 1 [Ali 2010]
- (5S)-N-[(2S,3R)-4-[(1,3-benzothiazol-6-ylsulfonyl)(2-methylpropyl)amino]-3-hydroxy-1-phenylbutan-2-yl]-3-[3-(methylsulfonyl)phenyl]-2-oxo-1,3-oxazolidine-5-carboxamide; Human immunodeficiency virus 1 [Ali 2010]
- (5S)-N-[(2S,3R)-4-[[(4-aminophenyl)sulfonyl](2-methylpropyl)amino]-3-hydroxy-1-phenylbutan-2-yl]-2-oxo-3-[2-(trifluoromethyl)phenyl]-1,3-oxazolidine-5-carboxamide; Human immunodeficiency virus 1 [Ali 2010]
- (5S)-N-[(2S,3R)-4-[[(4-aminophenyl)sulfonyl](2-methylpropyl)amino]-3-hydroxy-1-phenylbutan-2-yl]-2-oxo-3-[3-(trifluoromethoxy)phenyl]-1,3-oxazolidine-5-carboxamide; Human immunodeficiency virus 1 [Ali 2010]
- (5S)-N-[(2S,3R)-4-[[(4-aminophenyl)sulfonyl](2-methylpropyl)amino]-3-hydroxy-1-phenylbutan-2-yl]-3-(2,4-difluorophenyl)-2-oxo-1,3-oxazolidine-5-carboxamide; Human immunodeficiency virus 1 [Ali 2010]
- (5S)-N-[(2S,3R)-4-[[(4-aminophenyl)sulfonyl](2-methylpropyl)amino]-3-hydroxy-1-phenylbutan-2-yl]-3-(2-hydroxyphenyl)-2-oxo-1,3-oxazolidine-5-carboxamide; Human immunodeficiency virus 1 [Ali 2010]
- (5S)-N-[(2S,3R)-4-[[(4-aminophenyl)sulfonyl](2-methylpropyl)amino]-3-hydroxy-1-phenylbutan-2-yl]-3-(4-fluorophenyl)-2-oxo-1,3-oxazolidine-5-carboxamide; Human immunodeficiency virus 1 [Ali 2010]
- (5S,8S,11S,12R,13R,14S,17S)-11,14-dibenzyl-17-[[(2S)-3-(tert-butylsulfonyl)-2-(naphthalen-1-ylmethyl)propanoyl]amino]-8-(2-carboxyethyl)-12,13-dihydroxy-2,2-dimethyl-5-(naphthalen-1-ylmethyl)-6,9,16-trioxo-3l6-thia-7,10,15-triazaicosan-20-oic acid 3,3-dioxide; Human immunodeficiency virus 1 [da Cunha 2009]
- (6R)-4-hydroxy-3-[[5-methyl-2-(propan-2-yl)phenyl]sulfanyl]-6-phenyl-6-(2-phenylethyl)-5,6-dihydro-2H-pyran-2-one; Human immunodeficiency virus 1 [Deeb 2010]
- (6S)-4-hydroxy-3-[[5-methyl-2-(propan-2-yl)phenyl]sulfanyl]-6-phenyl-6-(2-phenylethyl)-5,6-dihydro-2H-pyran-2-one; Human immunodeficiency virus 1 [Deeb 2010]
- (hydroxyethyl)amide isostere; Human immunodeficiency virus 1 [Dunn 2004]
- (R)-1-benzyl-3-(1-benzyl-2-oxo-ethyl)-1-piperidin-1-yl-urea; Human immunodeficiency virus 1 [Waibel 2009]
- (R)-N-(2,6-dimethylbenzyl)-3-[(2S,3S)-2-hydroxy-3-(3-amino-2-chlorobenzoyl)amino-4-(3,4-methylenedioxyphenyl)butanoyl]-5,5-dimethyl-1,3-thiazolidine-4-carboxamide; Human immunodeficiency virus 1 [Mimoto 2008]
- (R)-N-(2,6-dimethylbenzyl)-3-[(2S,3S)-2-hydroxy-3-(3-amino-2-chlorobenzoyl)amino-4-(3-methoxyphenyl)butanoyl]-5,5-dimethyl-1,3-thiazolidine-4-carboxamide; Human immunodeficiency virus 1 [Mimoto 2008]
- (R)-N-(2,6-dimethylbenzyl)-3-[(2S,3S)-2-hydroxy-3-(3-amino-2-chlorobenzoyl)amino-4-(4-ethoxyphenyl)butanoyl]-5,5-dimethyl-1,3-thiazolidine-4-carboxamide; Human immunodeficiency virus 1 [Mimoto 2008]
- (R)-N-(2,6-dimethylbenzyl)-3-[(2S,3S)-2-hydroxy-3-(3-amino-2-chlorobenzoyl)amino-4-(4-methoxyphenyl)butanoyl]-5,5-dimethyl-1,3-thiazolidine-4-carboxamide; Human immunodeficiency virus 1 [Mimoto 2008]
- (R)-N-(2-methylbenzyl)-3-[(2S,3S)-2-hydroxy-3-(3-amino-2-chlorobenzoyl)amino-4-(3,4-methylenedioxyphenyl)butanoyl]-5,5-dimethyl-1,3-thiazolidine-4-carboxamide; Human immunodeficiency virus 1 [Mimoto 2008]
- (R)-N-(2-methylbenzyl)-3-[(2S,3S)-2-hydroxy-3-(3-amino-2-chlorobenzoyl)amino-4-(3-methoxyphenyl)butanoyl]-5,5-dimethyl-1,3-thiazolidine-4-carboxamide; Human immunodeficiency virus 1 [Mimoto 2008]
- (R)-N-(2-methylbenzyl)-3-[(2S,3S)-2-hydroxy-3-(3-amino-2-chlorobenzoyl)amino-4-(4-ethoxyphenyl)butanoyl]-5,5-dimethyl-1,3-thiazolidine-4-carboxamide; Human immunodeficiency virus 1 [Mimoto 2008]
- (R)-N-(2-methylbenzyl)-3-[(2S,3S)-2-hydroxy-3-(3-amino-2-chlorobenzoyl)amino-4-(4-methoxyphenyl)butanoyl]-5,5-dimethyl-1,3-thiazolidine-4-carboxamide; Human immunodeficiency virus 1 [Mimoto 2008]
- (R)-N1-((1R,2R)-3-((3S,4aS,8aS)-3-(tert-butylcarbamoyl)octahydroisoquinolin-2-(1H)-yl)-2-hydroxy-1-(4-phenylthiophen-2-yl)propyl)-2-(quinoline-2-carboxamido)succinamide; Human immunodeficiency virus 1 [Bonini 2010]
- (R)-N1-((2S,3R)-1-(benzo[b]thiophen-2-yl)-4-((3S,4aS,8aS)-3-(tert-butylcarbamoyl)octahydroisoquinolin-2(1H)-yl)-3-hydroxybutan-2-yl)-2-(quinoline-2-carboxamido)succinamide; Human immunodeficiency virus 1 [Bonini 2010]
- (R)-N1-((2S,3R)-4-((3S,4aS,8aS)-3-(tert-butylcarbamoyl)octahydroisoquinolin-2(1H)-yl)-2-hydroxy-1-(thiophen-2-yl)propyl)-2-(quinoline-2-carboxamido)succinamide; Human immunodeficiency virus 1 [Bonini 2010]
- (R)-N1-((2S,3R)-4-((3S,4aS,8aS)-3-(tert-butylcarbamoyl)octahydroisoquinolin-2(1H)-yl)-3-hydroxy-1-(4-phenylthiophen-2-yl)butan-2-yl)-2-(quinoline-2-carboxamido)succinamide; Human immunodeficiency virus 1 [Bonini 2010]
- (R)-N1-((2S,3R)-4-((3S,4aS,8aS)-3-(tert-butylcarbamoyl)octahydroisoquinolin-2(1H)-yl)-3-hydroxy-1-(thiophen-2-yl)butan-2-yl)-2-(quinoline-2-carboxamido)succinamide; Human immunodeficiency virus 1 [Bonini 2010]
- (S)-1-benzyl-3-(1-benzyl-2-oxo-ethyl)-1-piperidin-1-yl-urea; Human immunodeficiency virus 1 [Waibel 2009]
- (S)-N-(2,6-dimethylbenzyl)-3-[(2S,3S)-2-hydroxy-3-(3-amino-2-chlorobenzoyl)amino-4-(3-methoxyphenyl)-butanoyl]-3,3-dimethylpyrrolidine-2-carboxamide; Human immunodeficiency virus 1 [Mimoto 2008]
- (S)-N-(2,6-dimethylbenzyl)-3-[(2S,3S)-2-hydroxy-3-(3-amino-2-chlorobenzoyl)amino-4-(4-ethoxyphenyl)-butanoyl]-3,3-dimethylpyrrolidine-2-carboxamide; Human immunodeficiency virus 1 [Mimoto 2008]
- (S)-N-(2,6-dimethylbenzyl)-3-[(2S,3S)-2-hydroxy-3-(3-amino-2-chlorobenzoyl)amino-4-(4-methoxyphenyl)-butanoyl]-3,3-dimethylpyrrolidine-2-carboxamide; Human immunodeficiency virus 1 [Mimoto 2008]
- (S,2S,2'S,3R,3'R)-N,N'-((2S,3R,4R,5S)-3,4-dihydroxy-1,6-diphenylhexane-2,5-diyl)bis(2-((S)-3-(tert-butylsulfonyl)-2-(naphthalen-1-ylmethyl)propanamido)-3-hydroxybutanamide); Human immunodeficiency virus 1 [da Cunha 2009]
- (S,2S,2'S,3R,3'R)-N,N'-((2S,3R,4R,5S)-3,4-dihydroxy-1,6-diphenylhexane-2,5-diyl)bis(2-((S)-3-(tert-butylsulfonyl)-2-(naphthalen-1-ylmethyl)propanamido)-3-methylpentanamide); Human immunodeficiency virus 1 [da Cunha 2009]
- (S,S)-1-[1-benzyl-3-(1-benzyl-2-oxo-ethyl)-ureido]-pyrrolidine-2-carboxylic acid tert-butylamide; Human immunodeficiency virus 1 [Waibel 2009]
- (S,S,S,S)-1-[1-benzyl-3-(1-benzyl-2-oxo-ethyl)-ureido]-pyrrolidine-2-carboxylic acid [1-(1-tert-butylcarbamoyl-2-methyl-propylcarbamoyl)-2-methyl-butyl]-amide; Human immunodeficiency virus 1 [Waibel 2009]
- 1,3,4,7-tetrabenzyl-5,6-dihydroxy-1,3-diazepan-2-one; Human immunodeficiency virus 1 [Khedkar 2010]
- 1-(4-Chloro-phenyl)-propane-1,2-dione 1-oxime (slightly inhibitory); Human immunodeficiency virus 1 [Komai 1997]
- 1-(benzyl[[(2S)-1-oxo-3-phenylpropan-2-yl]carbamoyl]amino)-L-prolyl-N-tert-butyl-L-valinamide; Human immunodeficiency virus 1 [Waibel 2009]
- 1-[(1S)-2-methyl-1-[1-[(1S)-1-[1-[(1S)-1-[1-[(1S)-2-methyl-1-[1-[(1R)-1-phenylethyl]-1H-1,2,3-triazol-4-yl]propyl]-1H-1,2,3-triazol-4-yl]-2-phenylethyl]-1H-1,2,3-triazol-4-yl]-2-phenylethyl]-1H-1,2,3-triazol-4-yl]propyl]-4-(2-phenylethyl)-1H-1,2,3-triazole; Human immunodeficiency virus 1 [Jochim 2009]
- 1-[(3R)-3-benzyl-3-([N-[(benzyloxy)carbonyl]-L-valyl]amino)-4-oxobutyl]-L-prolyl-N-tert-butyl-L-valinamide; Human immunodeficiency virus 1 [Waibel 2009]
- 1-[(3R)-3-benzyl-3-([N-[(benzyloxy)carbonyl]-L-valyl]amino)-4-oxobutyl]-N-tert-butyl-L-prolinamide; Human immunodeficiency virus 1 [Waibel 2009]
- 1-[2-Hydroxy-4-(2-hydroxy-indan-1-ylcarbamoyl)-5-phenyl-pentyl]-4-(4-oxo-4H-chromene-2-carbonyl)-piperazine-2-carboxylic acid tert-butylamide (IC50: 0.13 nM); Human immunodeficiency virus 1 [Vacca 1994]
- 1-[2-Hydroxy-4-(2-hydroxy-indan-1-ylcarbamoyl)-5-phenyl-pentyl]-4-(naphthalen-2-yloxy)-pyrrolidine-2-carboxylic acid tert-butylamide (IC50: 18 nM); Human immunodeficiency virus 1 [Vacca 1994]
- 1-[2-Hydroxy-4-(2-hydroxy-indan-1-ylcarbamoyl)-5-phenyl-pentyl]-4-(quinoline-8-sulfonyl)-piperazine-2-carboxylic acid tert-butylamide (IC50: 0.03 nM); Human immunodeficiency virus 1 [Vacca 1994]
- 1-[2-Hydroxy-4-(2-hydroxy-indan-1-ylcarbamoyl)-5-phenyl-pentyl]-4-pyridin-3-ylmethyl-piperazine-2-carboxylic acid tert-butylamide (IC50: 0.41 nM); Human immunodeficiency virus 1 [Vacca 1994]
- 1-[2-Hydroxy-4-(2-hydroxy-indan-1-ylcarbamoyl)-5-phenyl-pentyl]-piperazine-2-carboxylic acid tert-butylamide (IC50: 38 nM); Human immunodeficiency virus 1 [Vacca 1994]
- 1-[2-Hydroxy-4-(2-hydroxy-indan-1-ylcarbamoyl)-5-phenyl-pentyl]-piperidine-2-carboxylic acid tert-butylamide (IC50: 80 nM); Human immunodeficiency virus 1 [Vacca 1994]
- 1-[2-Hydroxy-4-(2-hydroxy-indan-1-ylcarbamoyl)-5-phenyl-pentyl]-pyrrolidine-2-carboxylic acid tert-butylamide (IC50: 350 nM); Human immunodeficiency virus 1 [Vacca 1994]
- 1-Chloro-3-(4-chloro-phenyl)-propan-2-one (slightly inhibitory); Human immunodeficiency virus 1 [Komai 1997]
- 2'-([4-[3-(4-bromophenyl)propanoyl]phenyl]acetyl)biphenyl-2-carboxylic acid; Human immunodeficiency virus 1 [Deeb 2010]
- 2,3,4,5,5-pentahydroxy-N-[(2S,5S,8S,9R,10R,11S,14S,17S)-8,11,17-tribenzyl-9,10,20,21,22,23,23-heptahydroxy-3,6,13,16,19-pentaoxo-1-phenyl-5,14-di(propan-2-yl)-4,7,12,15,18-pentaazatricosan-2-yl]pentanamide; Human immunodeficiency virus 1 [da Cunha 2009]
- 2,5-bis[[(2S)-2-[[(2S)-3-(tert-butylsulfonyl)-2-(naphthalen-1-ylmethyl)propanoyl]amino]-2-cyclohexylacetyl]amino]-1,2,5,6-tetradeoxy-1,6-diphenyl-L-iditol; Human immunodeficiency virus 1 [da Cunha 2009]
- 2,5-bis[[(2S)-2-[[(2S)-3-(tert-butylsulfonyl)-2-(naphthalen-1-ylmethyl)propanoyl]amino]-2-cyclopentylacetyl]amino]-1,2,5,6-tetradeoxy-1,6-diphenyl-L-iditol; Human immunodeficiency virus 1 [da Cunha 2009]
- 2,6-dimethylphenoxyacetyl-Phe-PSI(S,R,S)[OH]-Phe-2,6-dimethylphenoxyacetyl (IC50: 25 nM); Human immunodeficiency virus 1 [Tossi 2003]
- 2,6-dimethylphenoxyacetyl-Phe-PSI(S,S,S)[OH]-Phe-2,6-dimethylphenoxyacetyl (IC50: 28 nM); Human immunodeficiency virus 1 [Tossi 2003]
- 2-(2,5-dichlorobenzoyl)-4,5-dihydroxybenzoic acid; Human immunodeficiency virus 1 [Deeb 2010]
- 2-(2-{5-[2-(2-amino-propionylamino)-propionylamino]-4-hydroxy-2,6-diphenyl-hexanoylamino}-3-methyl-butyrylamino)-3-methyl-butyric acid methyl ester; Human immunodeficiency virus 1 [Ringe 1994]
- 2-(2-{5-[2-(2-amino-propionylamino)-propionylamino]-4-hydroxy-2-methyl-6-phenyl-hexanoylamino}-3-methyl-butyrylamino)-3-methyl-butyric acid methyl ester; Human immunodeficiency virus 1 [Ringe 1994]
- 2-(2-{5-[2-(2-amino-propionylamino)-propionylamino]-4-hydroxy-6-phenyl-2-propyl-hexanoylamino}-3-methyl-butyrylamino)-3-methyl-butyric acid methyl ester; Human immunodeficiency virus 1 [Ringe 1994]
- 2-(2-{5-[2-(2-amino-propionylamino)-propionylamino]-4-hydroxy-6-phenyl-hexanoylamino}-3-methyl-butyrylamino)-3-methyl-butyric acid methyl ester; Human immunodeficiency virus 1 [Ringe 1994]
- 2-(3,4-dihydroxy-5-oxo-2,5-dihydrofuran-2-yl)-2-hydroxyethyl 5-cyclohexylpentanoate; Human immunodeficiency virus 1 [Deeb 2010]
- 2-(4-chlorophenyl)-7-hydroxyquinoline-4-carboxylic acid; Human immunodeficiency virus 1 [Deeb 2010]
- 2-[(10Z)-heptadec-10-en-1-yl]-6-hydroxybenzoic acid (isolated from the CH2Cl2 extracts of the sacrotestas of Ginkgo biloba); Human immunodeficiency virus 1 [Lee 2008a]
- 2-hydroxy-6-[(8Z)-pentadec-8-en-1-yl]benzoic acid (isolated from the CH2Cl2 extracts of the sacrotestas of Ginkgo biloba); Human immunodeficiency virus 1 [Lee 2008a]
- 2-hydroxy-6-pentadecylbenzoic acid (isolated from the CH2Cl2 extracts of the sacrotestas of Ginkgo biloba); Human immunodeficiency virus 1 [Lee 2008a]
- 2-hydroxyphenoxyacetyl-Phe-PSI(S,R,S)[OH]-Phe-2-hydroxyphenoxyacetyl (IC50: 0.009 mM); Human immunodeficiency virus 1 [Tossi 2003]
- 2-hydroxyphenoxyacetyl-Phe-PSI(S,S,S)[OH]-Phe-2-hydroxyphenoxyacetyl (IC50: 0.007 mM); Human immunodeficiency virus 1 [Tossi 2003]
- 2-O-acetyldryopteric acid A (inhibitor isolated from Dryopteris crassirhizoma); Human immunodeficiency virus 1 [Lee 2008b]
- 2-O-acetyldryopteric acid B (inhibitor isolated from Dryopteris crassirhizoma); Human immunodeficiency virus 1 [Lee 2008b]
- 3,3,3-Tribromo-1-(2-methoxy-phenyl)-propane-1,2-dione 1-oxime (highly inhibitory); Human immunodeficiency virus 1 [Komai 1997]
- 3,3-Dibromo-1-phenyl-propane-1,2-dione 1-oxime (highly inhibitory); Human immunodeficiency virus 1 [Komai 1997]
- 3,4-dihydroxy-N-[(2S,3R)-3-hydroxy-4-[[(3-methoxyphenyl)sulfonyl](thiophen-2-ylmethyl)amino]-1-phenylbutan-2-yl]benzamide; Human immunodeficiency virus 1 [Nalam 2010]
- 3-(2,5-diethoxyphenylthio)-5,6-dihydro-4-hydroxy-6-((naphthalen-1-yloxy)methyl)-6-phenylpyran-2-one (most potent inhibitor); Human immunodeficiency virus 1 [He 2011]
- 3-(2,5-diethoxyphenylthio)-5,6-dihydro-4-hydroxy-6-((naphthalen-2-yloxy)methyl)-6-phenylpyran-2-one; Human immunodeficiency virus 1 [He 2011]
- 3-(2,5-diethoxyphenylthio)-5,6-dihydro-4-hydroxy-6-phenyl-6-((phenylthio)methyl)pyran-2-one; Human immunodeficiency virus 1 [He 2011]
- 3-(2,5-dimethylphenylthio)-5,6-dihydro-4-hydroxy-6-((naphthalen-1-yloxy)methyl)-6-phenylpyran-2-one; Human immunodeficiency virus 1 [He 2011]
- 3-(2,5-dimethylphenylthio)-5,6-dihydro-4-hydroxy-6-((naphthalen-2-yloxy)methyl)-6-phenylpyran-2-one; Human immunodeficiency virus 1 [He 2011]
- 3-(2,5-dimethylphenylthio)-5,6-dihydro-4-hydroxy-6-phenyl-6-((phenylthio)methyl)pyran-2-one; Human immunodeficiency virus 1 [He 2011]
- 3-(2-chlorophenylthio)-5,6-dihydro-4-hydroxy-6-((naphthalen-1-yloxy)methyl)-6-phenylpyran-2-one; Human immunodeficiency virus 1 [He 2011]
- 3-(2-chlorophenylthio)-5,6-dihydro-4-hydroxy-6-((naphthalen-2-yloxy)methyl)-6-phenylpyran-2-one; Human immunodeficiency virus 1 [He 2011]
- 3-(2-chlorophenylthio)-5,6-dihydro-4-hydroxy-6-phenyl-6-((phenylthio)methyl)pyran-2-one; Human immunodeficiency virus 1 [He 2011]
- 3-(2-ethylphenylthio)-5,6-dihydro-4-hydroxy-6-((naphthalen-1-yloxy)methyl)-6-phenylpyran-2-one; Human immunodeficiency virus 1 [He 2011]
- 3-(2-ethylphenylthio)-5,6-dihydro-4-hydroxy-6-((naphthalen-2-yloxy)methyl)-6-phenylpyran-2-one; Human immunodeficiency virus 1 [He 2011]
- 3-(2-ethylphenylthio)-5,6-dihydro-4-hydroxy-6-phenyl-6-((phenylthio)methyl)pyran-2-one; Human immunodeficiency virus 1 [He 2011]
- 3-(4,8-dimethyl-3,7-nonadienyl)-(5R)-(2,5-dihydroxyphenyl)-2(5H)-furanone (ganomycin I); Human immunodeficiency virus 1 [El Dine 2009]
- 3-(benzylsulfanyl)-4-hydroxy-6,6-diphenyl-5,6-dihydro-2H-pyran-2-one; Human immunodeficiency virus 1 [Deeb 2010]
- 3-(benzylsulfanyl)-4-hydroxy-6-phenyl-2H-pyran-2-one; Human immunodeficiency virus 1 [Deeb 2010]
- 3-(benzylsulfanyl)-4-hydroxy-6-phenyl-6-(2-phenylethyl)-5,6-dihydro-2H-pyran-2-one; Human immunodeficiency virus 1 [Deeb 2010]
- 3-(benzylthio)-5,6-dihydro-4-hydroxy-6-((naphthalen-1-yloxy)methyl)-6-phenylpyran-2-one; Human immunodeficiency virus 1 [He 2011]
- 3-(benzylthio)-5,6-dihydro-4-hydroxy-6-((naphthalen-2-yloxy)methyl)-6-phenylpyran-2-one; Human immunodeficiency virus 1 [He 2011]
- 3-(benzylthio)-5,6-dihydro-4-hydroxy-6-phenyl-6-((phenylthio)methyl)pyran-2-one; Human immunodeficiency virus 1 [He 2011]
- 3-(o-tolylthio)-5,6-dihydro-4-hydroxy-6-((naphthalen-1-yloxy)methyl)-6-phenylpyran-2-one; Human immunodeficiency virus 1 [He 2011]
- 3-(o-tolylthio)-5,6-dihydro-4-hydroxy-6-((naphthalen-2-yloxy)methyl)-6-phenylpyran-2-one; Human immunodeficiency virus 1 [He 2011]
- 3-(o-tolylthio)-5,6-dihydro-4-hydroxy-6-phenyl-6-((phenylthio)methyl)pyran-2-one; Human immunodeficiency virus 1 [He 2011]
- 3-[(10Z)-heptadec-10-en-1-yl]phenol (isolated from the CH2Cl2 extracts of the sacrotestas of Ginkgo biloba); Human immunodeficiency virus 1 [Lee 2008a]
- 3-[(2-tert-butyl-5-methylphenyl)sulfanyl]-4-hydroxy-6-phenyl-6-(2-phenylethyl)-5,6-dihydro-2H-pyran-2-one; Human immunodeficiency virus 1 [Deeb 2010]
- 3-[(2-tert-butylphenyl)sulfanyl]-4-hydroxy-6-phenyl-2H-pyran-2-one; Human immunodeficiency virus 1 [Deeb 2010]
- 3-[(2-tert-butylphenyl)sulfanyl]-4-hydroxy-6-phenyl-6-(2-phenylethyl)-5,6-dihydro-2H-pyran-2-one; Human immunodeficiency virus 1 [Deeb 2010]
- 3-[(8Z)-pentadec-8-en-1-yl]phenol (isolated from the CH2Cl2 extracts of the sacrotestas of Ginkgo biloba); Human immunodeficiency virus 1 [Lee 2008a]
- 3-[(benzylsulfanyl)(phenyl)methyl]-4-hydroxy-6-phenyl-2H-pyran-2-one; Human immunodeficiency virus 1 [Deeb 2010]
- 3-[1-(benzylsulfanyl)-2-cyclopropylethyl]-4-hydroxy-6-phenyl-2H-pyran-2-one; Human immunodeficiency virus 1 [Deeb 2010]
- 3-[1-(benzylsulfanyl)-3-methylbutyl]-4-hydroxy-6-phenyl-2H-pyran-2-one; Human immunodeficiency virus 1 [Deeb 2010]
- 3-[1-(cyclohexylsulfanyl)-2-cyclopropylethyl]-4-hydroxy-6-phenyl-2H-pyran-2-one; Human immunodeficiency virus 1 [Deeb 2010]
- 3-[1-(cyclopentylsulfanyl)-2-cyclopropylethyl]-4-hydroxy-6-phenyl-2H-pyran-2-one; Human immunodeficiency virus 1 [Deeb 2010]
- 3-[1-(cyclopentylsulfanyl)-3-methylbutyl]-4-hydroxy-6-phenyl-2H-pyran-2-one; Human immunodeficiency virus 1 [Deeb 2010]
- 3-[cyclopentyl(cyclopentylsulfanyl)methyl]-4-hydroxy-6-phenyl-2H-pyran-2-one; Human immunodeficiency virus 1 [Deeb 2010]
- 3-benzyl-4-hydroxy-2H-chromen-2-one; Human immunodeficiency virus 1 [Deeb 2010]
- 3-Chloro-1-(4-chloro-phenyl)-propane-1,2-dione 1-oxime (highly inhibitory); Human immunodeficiency virus 1 [Komai 1997]
- 3-fluoro-N-[(2S,3R)-3-hydroxy-4-[[(3-methoxyphenyl)sulfonyl](thiophen-2-ylmethyl)amino]-1-phenylbutan-2-yl]-2-methylbenzamide; Human immunodeficiency virus 1 [Nalam 2010]

References:
[Ringe 1994] Ringe, D. X-ray structures of retroviral proteases and their inhibitor-bound complexes (1994), Methods Enzymol., 241, 157-177.
[Vacca 1994] Vacca, J.P. Design of tight-binding inhibitors (1994), Methods Enzymol., 241, 311-334.
[Komai 1997] Komai, T.; Yagi, R.; Suzuki-Sunagawa, H.; Ishikawa, Y.; Kasuya, A.; Miyamoto, S.; Handa, H.; Nishigaki, T. Inhibition of HIV-1 protease by oxim derivatives (1997), Biochem. Biophys. Res. Commun., 230, 557-561.
[Tossi 2003] Tossi, A.; Benedetti, F.; Norbedo, S.; Skrbec, D.; Berti, F.; Romeo, D. Small hydroxyethylene-based peptidomimetics inhibiting both HIV-1 and C. albicans aspartic proteases (2003), Bioorg. Med. Chem., 11, 4719-4727.
[Specker 2006] Specker, E.; Boettcher, J.; Brass, S.; Heine, A.; Lilie, H.; Schoop, A.; Mueller, G.; Griebenow, N.; Klebe, G. Unexpected novel binding mode of pyrrolidine-based aspartyl protease inhibitors: design, synthesis and crystal structure in complex with HIV protease (2006), ChemMedChem, 1, 106-117.
[Dunn 2004] Dunn, B.M. Human immunodeficiency virus 2 retropepsin (2004), Handbook of Proteolytic Enzymes (Barrett, A. J. ; Rowlings, N. D. ; Woessner, J. F. , eds. ), 1, 154-157.
[Mimoto 2008] Mimoto, T.; Nojima, S.; Terashima, K.; Takaku, H.; Shintani, M.; Hayashi, H. Structure-activity relationships of novel HIV-1 protease inhibitors containing the 3-amino-2-chlorobenzoyl-allophenylnorstatine structure (2008), Bioorg. Med. Chem., 16, 1299-1308.
[Gohda 2006] Gohda, K. A quantitative structure-activity relationship study for structurally diverse HIV-1 protease inhibitors: Contribution of conformational flexibility to inhibitory activity (2006), J. Enzyme Inhib. Med. Chem., 21, 609-615.
[Lee 2008a] Lee, J.S.; Hattori, M.; Kim, J. Inhibition of HIV-1 protease and RNase H of HIV-1 reverse transcriptase activities by long chain phenols from the sarcotestas of Ginkgo biloba (2008), Planta Med., 74, 532-534.
[Lee 2008b] Lee, J.S.; Miyashiro, H.; Nakamura, N.; Hattori, M. Two new triterpenes from the rhizome of Dryopteris crassirhizoma, and inhibitory activities of its constituents on human immunodeficiency virus-1 protease (2008), Chem. Pharm. Bull., 56, 711-714.
[Jochim 2009] Jochim, A.L.; Miller, S.E.; Angelo, N.G.; Arora, P.S. Evaluation of triazolamers as active site inhibitors of HIV-1 protease (2009), Bioorg. Med. Chem. Lett., 19, 6023-6026.
[Ghosh 2010] Ghosh, A.K.; Gemma, S.; Simoni, E.; Baldridge, A.; Walters, D.E.; Ide, K.; Tojo, Y.; Koh, Y.; Amano, M.; Mitsuya, H. Synthesis and biological evaluation of novel allophenylnorstatine-based HIV-1 protease inhibitors incorporating high affinity P2-ligands (2010), Bioorg. Med. Chem. Lett., 20, 1241-1246.
[Waibel 2009] Waibel, M.; Pitrat, D.; Hasserodt, J. On the inhibition of HIV-1 protease by hydrazino-ureas displaying the N-->C=O interaction (2009), Bioorg. Med. Chem., 17, 3671-3679.
[Deeb 2010] Deeb, O.; Goodarzi, M. Exploring QSARs for inhibitory activity of non-peptide HIV-1 protease inhibitors by GA-PLS and GA-SVM (2010), Chem. Biol. Drug Des., 75, 506-514.
[da Cunha 2009] da Cunha, E.F.; Sippl, W.; de Castro Ramalho, T.; Ceva Antunes, O.A.; de Alencastro, R.B.; Albuquerque, M.G. 3D-QSAR CoMFA/CoMSIA models based on theoretical active conformers of HOE/BAY-793 analogs derived from HIV-1 protease inhibitor complexes (2009), Eur. J. Med. Chem., 44, 4344-4352.
[Bonini 2010] Bonini, C.; Chiummiento, L.; De Bonis, M.; Di Blasio, N.; Funicello, M.; Lupattelli, P.; Pandolfo, R.; Tramutola, F.; Berti, F. Synthesis of new thienyl ring containing HIV-1 protease inhibitors: promising preliminary pharmacological evaluation against recombinant HIV-1 proteases (2010), J. Med. Chem., 53, 1451-1457.
[Khedkar 2010] Khedkar, V.M.; Ambre, P.K.; Verma, J.; Shaikh, M.S.; Pissurlenkar, R.R.; Coutinho, E.C. Molecular docking and 3D-QSAR studies of HIV-1 protease inhibitors (2010), J. Mol. Model., 16, 1251-1268.
[El Dine 2009] El Dine, R.S.; El Halawany, A.M.; Ma, C.M.; Hattori, M. Inhibition of the dimerization and active site of HIV-1 protease by secondary metabolites from the Vietnamese mushroom Ganoderma colossum (2009), J. Nat. Prod., 72, 2019-2023.
[Ramachary 2010] Ramachary, D.B.; Vijayendar Reddy, Y. A general approach to chiral building blocks via direct amino acid-catalyzed cascade three-component reductive alkylations: formal total synthesis of HIV-1 protease inhibitors, antibiotic agglomerins, brefeldin A, and (R)-gamma-hexanolide (2010), J. Org. Chem., 75, 74-85.
[Nalam 2010] Nalam, M.N.; Ali, A.; Altman, M.D.; Reddy, G.S.; Chellappan, S.; Kairys, V.; Ozen, A.; Cao, H.; Gilson, M.K.; Tidor, B.; Rana, T.M.; Schiffer, C.A. Evaluating the substrate-envelope hypothesis: structural analysis of novel HIV-1 protease inhibitors designed to be robust against drug resistance (2010), J. Virol., 84, 5368-5378.
[Gao 2011] Gao, B.L.; Zhang, C.M.; Yin, Y.Z.; Tang, L.Q.; Liu, Z.P. Design and synthesis of potent HIV-1 protease inhibitors incorporating hydroxyprolinamides as novel P2 ligands (2011), Bioorg. Med. Chem. Lett., 21, 3730-3733.
[Ali 2010] Ali, A.; Reddy, G.S.; Nalam, M.N.; Anjum, S.G.; Cao, H.; Schiffer, C.A.; Rana, T.M. Structure-based design, synthesis, and structure-activity relationship studies of HIV-1 protease inhibitors incorporating phenyloxazolidinones (2010), J. Med. Chem., 53, 7699-7708.
[Ghosh 2011] Ghosh, A.K.; Chapsal, B.D.; Baldridge, A.; Steffey, M.P.; Walters, D.E.; Koh, Y.; Amano, M.; Mitsuya, H. Design and synthesis of potent HIV-1 protease inhibitors incorporating hexahydrofuropyranol-derived high affinity P2 ligands: structure-activity studies and biological evaluation (2011), J. Med. Chem., 54, 622-634.
[Ganguly 2011] Ganguly, A.K.; Alluri, S.S.; Caroccia, D.; Biswas, D.; Wang, C.H.; Kang, E.; Zhang, Y.; McPhail, A.T.; Carroll, S.S.; Burlein, C.; Munshi, V.; Orth, P.; Strickland, C. Design, synthesis, and X-ray crystallographic analysis of a novel class of HIV-1 protease inhibitors (2011), J. Med. Chem., 54, 7176-7183.
[He 2011] He, M.; Yang, N.; Sun, C.; Yao, X.; Yang, M. Modification and biological evaluation of novel 4-hydroxy-pyrone derivatives as non-peptidic HIV-1 protease inhibitors (2011), Med. Chem. Res., 20, 200-209.